HLA-DQB1: pathway-derived functional interactions
Reactome functional interaction network. Organism: Homo sapiens.

- HLA-DQB1 acts on [catalysis, same complex, shared input] ZAP70.
- HLA-DQB1 acts on [catalysis] GRAP2, LAT, LCP2, PLCG1, PRKCQ.
- HLA-DQB1 acts on and is acted on by [catalysis, same complex, shared input] CD247, CD3D, CD3E, CD3G, CD4, HLA-DPA1, HLA-DQA1, HLA-DQA2, HLA-DRA, LCK, TRAC, TRAV19, TRAV29DV5, TRAV8-4, TRBC1, TRBV12-3, TRBV7-9.
- HLA-DQB1 acts on and is acted on by [catalysis, shared input] HLA-DPB1, HLA-DQB2, HLA-DRB1, HLA-DRB3, HLA-DRB4, HLA-DRB5.
- HLA-DQB1 is acted on by [catalysis, same complex, shared input] DNM2.
- HLA-DQB1 is acted on by [catalysis] CD274, CSK, CTSD, CTSF, CTSL, CTSS, CTSV, LGMN, PAG1, PDCD1, PDCD1LG2, PTPN11, PTPN22, PTPN6.
- HLA-DQB1 is acted on by [expression control] CREB1, POU2F2.
- HLA-DQB1 is functionally linked, without direction, to [catalysis, inhibition] PTPRC, PTPRJ.
- HLA-DQB1 is functionally linked, without direction, to [same complex, shared input] AP1B1, AP1G1, AP1M1, AP1M2, AP1S1, AP1S2, AP1S3, AP2A1, AP2A2, AP2B1, AP2M1, AP2S1, ARF1, CANX, CD74, CLTA, CLTC, HLA-DMA, HLA-DMB, HLA-DOA, HLA-DOB, LAG3, SAR1B, SEC13, SEC23A, SEC24A, SEC24B, SEC24C, SEC24D, SEC31A, SH3GL2.
- HLA-DQB1 is functionally linked, without direction, to [shared input] ACTR10, ACTR1A, ACTR1B, CAPZA1, CAPZA2, CAPZA3, CAPZB, CENPE, DCTN1, DCTN2, DCTN3, DCTN4, DCTN5, DCTN6, DYNC1H1, DYNC1I1, DYNC1I2, DYNC1LI1, DYNC1LI2, DYNLL1, DYNLL2, KIF11, KIF15, KIF18A, KIF22, KIF23, KIF26A, KIF2A, KIF2B, KIF2C, KIF3A, KIF3B, KIF3C, KIF4A, KIF4B, KIF5A, KIFAP3, KLC1, KLC2, OSBPL1A, RAB7A, RACGAP1, RILP, SPTBN2.
- HLA-DQB1 is inhibited by (-) [inhibition] CD101.